Caption: The mechanisms of CSAD regulate the strength of the NF-κB signaling pathway. The NF-κB signaling pathway can be stimulated by a series of stimuli, such as virus infection, and initiate the transcription of various genes that play important roles in inflammatory responses. In B6 mice, the CSAD protein level is higher, and CSAD interacts with the IKKα kinase domain and limits the degree of its phosphorylation and downstream activation of the NF-κB signaling pathway, contributing to moderate inflammatory responses to control virus infection. In 129 mice or CSAD KO mice, the CSAD level is lower or aborted, which results in a higher degree of IKKα phosphorylation at early time and downstream activation of the NF-κB signaling pathway. The production of a large amount of inflammatory cytokines leads to excessive inflammation and pathological damage of tissues and organs after virus infection
Paper: CSAD inhibits excessive inflammation during viral infections through the NF-κB signaling pathway. Yufan Zhang, et al. J Virol. 2025 Oct;99(10). PMC12548428, F9
Pathway figure: Mechanisms of CSAD regulate the strength of the NFKB signaling pathway
